# Hydroxyzine H1-Antihistamine Blood Vessel Constriction Action Pathway (SMP0174984)

Organism: Homo sapiens
Category: Metabolite Pathway / Drug Action

## Description
Clemastine is a first-generation ethanolamine H1-antihistamine. H1-antihistamines interfere with the agonist action of histamine at the H1 receptor and are administered to attenuate inflammatory process in order to treat conditions such as allergic rhinitis, allergic conjunctivitis, and urticaria. H1-antihistamines act on H1 receptors in T-cells to inhibit the immune response, in blood vessels to constrict dilated blood vessels, and in smooth muscles of lungs and intestines to relax those muscles. Allergies causes blood vessel dilation which causes swelling (edema) and fluid leakage. Clemastine inhibits the H1 histamine receptor on blood vessel endothelial cells. This normally activates the Gq signalling cascade which activates phospholipase C which catalyzes the production of Inositol 1,4,5-trisphosphate (IP3) and Diacylglycerol (DAG). Because of the inhibition, IP3 doesn't activate the release of calcium from the sarcoplasmic reticulum, and DAG doesn't activate the release of calcium into the cytosol of the endothelial cell. This causes a low concentration of calcium in the cytosol, and it, therefore, cannot bind to calmodulin. Calcium bound calmodulin is required for the activation of the calmodulin-binding domain of nitric oxide synthase. The inhibition of nitric oxide synthesis prevents the activation of myosin light chain phosphatase. This causes an accumulation of myosin light chain-phosphate which causes the muscle to contract and the blood vessel to constrict, decreasing the swelling and fluid leakage from the blood vessels caused by allergens.

## Proteins
Protein kinase C alpha type (PRKCA, P17252); Histamine H1 receptor (HRH1, P35367); Nitric oxide synthase, endothelial (NOS3, P29474); Voltage-dependent P/Q-type calcium channel subunit alpha-1A (CACNA1A, O00555); Voltage-dependent L-type calcium channel subunit beta-1 (CACNB1, Q02641); Voltage-dependent calcium channel subunit alpha-2/delta-2 (CACNA2D2, Q9NY47); Inositol 1,4,5-trisphosphate receptor type 1 (ITPR1, Q14643); Myosin light chain 3 (MYL3, P08590); Calmodulin-1 (CALM1, P0DP23); Myosin light chain kinase, smooth muscle (MYLK, Q15746); Phospholipase; Calmodulin

## Genes in the diagram
GNAQ, PLCB1, PPP1CB

## Compounds and other labels in the diagram
Activation; Calcium; Citrulline; diacylglycerol; FAD; Flavin Mononucleotide; Histamine; Hydrogen Ion; Hydroxyzine; Inhibition; Inositol 1,4,5-trisphosphate; L-Arginine; Magnesium; Manganese; NADP; NADPH; Nitric oxide; Oxygen; Phosphatidylinositol 4,5-bisphosphate; Protein; Tetrahydrobiopterin; Water

## References
PMID 22035879, PMID 7913608, PMID 2174351, PMID 11752352, PMID 2890562, PMID 6701456, PMID 1678430, PMID 4074605, PMID 6449094, PMID 6385987, PMID 7925473, PMID 12508121, PMID 3417683, PMID 3357795, PMID 2789520, PMID 11118617, PMID 10760467